MNXR154808: Transport of AspProLys, Extracellular

Reaction: PMF [side 1] + Aspartyl-Prolyl-Lysine [side 1] = PMF [side 2] + Aspartyl-Prolyl-Lysine [side 2]
Mass and charge balanced. Transport between compartments.
Compounds:
- PMF (MNXM01; mnx:PMF), H, charge 1, SMILES [H+]
- Aspartyl-Prolyl-Lysine (MNXM744656; biggM:aspprolys), C15H26N4O6, charge 0, SMILES N[C@H](CC(=O)[O-])C(=O)N1CCC[C@@H]1C(=O)N[C@H](CCCC[NH3+])C(=O)O

The same reaction in each source database:
- BiGG ASPPROLYSt (Transport of AspProLys, Extracellular): H+ [cytosol] + Aspartyl-Prolyl-Lysine [cytosol] = H+ [extracellular] + Aspartyl-Prolyl-Lysine [extracellular]
- VMH ASPPROLYSt: h [extracellular] + Aspartyl-Prolyl-Lysine [extracellular] => h [cytosol] + Aspartyl-Prolyl-Lysine [cytosol]
